MNXR201103: reaction in the MetaNetX namespace

Reaction: 13-cis-lycopene (MNXM1129877) + O2 (MNXM735438) = 13-cis-10'-apo-lycopenal (MNXM1129878) + (3E,5E)-6,10-dimethylundeca-3,5,9-trien-2-one (MNXM9061)
Mass and charge balanced.

The same reaction in each source database:
- Rhea 68448: 13-cis-lycopene + O2 = 13-cis-10'-apo-lycopenal + (3E,5E)-6,10-dimethylundeca-3,5,9-trien-2-one
